Crotalid Venoms
Rhinella marina, Comparative Toxicogenomics Database, MeSH D003435

Effects on cell and tissue processes:
- Crotalid Venoms results in increased positive regulation of coagulation, in Plasma (PMID 32841740)
- Crotalid Venoms results in increased positive regulation of metallopeptidase activity, in Plasma (PMID 32841740)
